# TLR7/8/9-IRF5 signaling pathway
KEGG network element N01543, Homo sapiens
Type: Reference

Definition:
(TLR7+TLR8+TLR9) -> MYD88 -> (IRAK4+IRAK1) -> TRAF6 -> IRF5 => (IFNA,IFNB1)

Steps:
Step 1: (TLR7+TLR8+TLR9) activates MYD88.
Step 2: MYD88 activates (IRAK4+IRAK1).
Step 3: (IRAK4+IRAK1) activates TRAF6.
Step 4: TRAF6 activates IRF5.
Step 5: IRF5 induces expression of (IFNA,IFNB1) (((IFNA1, IFNA2, IFNA4, IFNA5, IFNA6, IFNA7, IFNA8, IFNA10, IFNA13, IFNA14, IFNA16, IFNA17, IFNA21), IFNB1)).

Genes:
- TLR7; toll like receptor 7 (GeneID 51284)
- TLR8; toll like receptor 8 (GeneID 51311)
- TLR9; toll like receptor 9 (GeneID 54106)
- MYD88; MYD88 innate immune signal transduction adaptor (GeneID 4615)
- IRAK4; interleukin 1 receptor associated kinase 4 (GeneID 51135)
- IRAK1; interleukin 1 receptor associated kinase 1 (GeneID 3654)
- TRAF6; TNF receptor associated factor 6 (GeneID 7189)
- IRF5; interferon regulatory factor 5 (GeneID 3663)
- IFNA1; interferon alpha 1 (GeneID 3439)
- IFNA2; interferon alpha 2 (GeneID 3440)
- IFNA4; interferon alpha 4 (GeneID 3441)
- IFNA5; interferon alpha 5 (GeneID 3442)
- IFNA6; interferon alpha 6 (GeneID 3443)
- IFNA7; interferon alpha 7 (GeneID 3444)
- IFNA8; interferon alpha 8 (GeneID 3445)
- IFNA10; interferon alpha 10 (GeneID 3446)
- IFNA13; interferon alpha 13 (GeneID 3447)
- IFNA14; interferon alpha 14 (GeneID 3448)
- IFNA16; interferon alpha 16 (GeneID 3449)
- IFNA17; interferon alpha 17 (GeneID 3451)
- IFNA21; interferon alpha 21 (GeneID 3452)
- IFNB1; interferon beta 1 (GeneID 3456)

Network maps:
- TLR signaling (nt06517)

Pathways:
- Toll-like receptor signaling pathway (hsa04620)

References:
- Lazzari E and Jefferies CA. IRF5-mediated signaling and implications for SLE. Clin Immunol 153:343-52 (2014) PMID:24928322
- Cham CM et al. Interferon regulatory factor 5 in the pathogenesis of systemic lupus erythematosus. Clin Dev Immunol 2012:780436 (2012) PMID:23251221
- Ban T et al. Regulation and role of the transcription factor IRF5 in innate immune responses and systemic lupus erythematosus. Int Immunol 30:529-536 (2018) PMID:29860420
